28 reactions in ModelSEED biochemistry, ordered through shared intermediates.

1. phosphoenolpyruvate 2,3-phosphonomutase (rxn00462): 3-Phosphonopyruvate => Phosphoenolpyruvate + H+. EC 5.4.2.9; dG'0 -4.2 +/- 0.0 kcal/mol (openTECR)
2. 3-phosphonopyruvate carboxy-lyase (rxn02845): H+ + 3-Phosphonopyruvate => CO2 + Phosphonoacetaldehyde. EC 4.1.1.82
3. 2-hydroxyethylphosphonate:NAD+ oxidoreductase (rxn16322): NAD + 2-Hydroxyethylphosphonate <=> NADH + H+ + Phosphonoacetaldehyde. EC 1.1.1.309; dG'0 7.3 +/- 0.5 kcal/mol (eQuilibrator)
4. acetyl-CoA:phosphinopyruvate C-acetyltransferase (thioester-hydrolysing, carboxymethyl forming) (rxn13965): H2O + Acetyl-CoA + (Hydroxyphosphinyl)pyruvate <=> CoA + H+ + 2-Phosphinomethylmalate. EC 2.3.3.18
5. RXN-10830.c (rxn21143): 2-Phosphinomethylmalate <=> phosphinomethylisomalate. EC 4.2.1.166
6. RXN-10831.c (rxn21144): phosphinomethylisomalate => CO2 + H+ + 4-(Hydroxyphosphinyl)-2-oxobutyric acid
7. RXN-10832.c (rxn21145): H+ + 4-(Hydroxyphosphinyl)-2-oxobutyric acid + Aminated-Amine-Donors <=> Demethylphosphinothricin + Deaminated-Amine-Donors. EC 2.6.1.-
8. acetyl-CoA:demethylphosphinothricin N-acetyltransferase (rxn14043): Acetyl-CoA + Demethylphosphinothricin <=> CoA + H+ + N-Adpt. EC 2.3.1.-, 2.3.1.183
9. carboxyphosphonopyruvate carboxy-lyase (rxn14022): CO2 + (Hydroxyphosphinyl)pyruvate => H+ + Carboxyphosphonopyruvate. EC 2.7.8.23
10. RXN-10824.c (rxn21140): O2 + 2-Hydroxyethylphosphonate => Formate + H+ + Hydroxymethylphosphonate. EC 1.13.11.72
11. RXN-10836.c (rxn21148): Hydroxymethylphosphonate + Donor-H2 <=> 5 H+ + Formylphosphonate + Acceptor
12. RXN-10835.c (rxn21147): H2O + H+ + Formylphosphonate + Acceptor <=> Foscarnet + Donor-H2
13. CTP:phosphonoformate cytidylyltransferase (rxn14100): CTP + H+ + Foscarnet <=> PPi + Phosphonoformyl-CMP. EC 2.7.7.93
14. RXN-10833.c (rxn21146): H2O + 3-Phosphoglycerate + Phosphonoformyl-CMP <=> Phosphate + CMP + H+ + 2-phosphono-formylglycerate
15. RXN-10826.c (rxn21142): 2-phosphono-formylglycerate <=> H2O + Carboxyphosphonoenolpyruvate
16. 1-carboxyvinyl carboxyphosphonate phosphorylmutase (rxn14060): Carboxyphosphonoenolpyruvate <=> Carboxyphosphonopyruvate. EC 2.7.8.23
17. unnamed reaction (rxn41057): AcDMPT-PhsA + L-Alanyl-PhsB <=> H+ + ACP
18. unnamed reaction (rxn44117): ATP + L-Leucine + AcDMPT-L-Alanyl-PhsB <=> PPi + AMP + H+
19. unnamed reaction (rxn44823): PPi + N-acetyldemethylphosphinothricin adenylate => ATP + H+ + N-Adpt
20. unnamed reaction (rxn45740): ATP + L-Alanine + H+ => PPi + (L-alanyl)adenylate
21. unnamed reaction (rxn45156): ACP + (L-alanyl)adenylate <=> AMP + H+
22. unnamed reaction (rxn46470): H2O + AcDMPT-L-Alanyl-L-Leucyl-PhsC <=> H+ + ACP + N-acetyldemethylphosphinothricyl-L-alanyl-L-leucine
23. unnamed reaction (rxn47707): 2 S-Adenosyl-L-methionine + Donor-H2 + N-acetyldemethylphosphinothricyl-L-alanyl-L-leucine <=> S-Adenosyl-homocysteine + L-Methionine + 2 H+ + 5'-Deoxyadenosine + Acceptor + N-acetylphosphinothricyl-L-alanyl-L-leucine
24. unnamed reaction (rxn41828): H2O + N-acetylphosphinothricyl-L-alanyl-L-leucine <=> Acetate + 4-(hydroxymethylphosphinyl)-L-2-aminobutanoyl-L-alanyl-L-leucine
25. unnamed reaction (rxn48340): ACP + N-acetyldemethylphosphinothricin adenylate <=> AMP + H+
26. unnamed reaction (rxn42855): H+ + Acceptor + phosphinomethylisomalate <=> CO2 + 4-(Hydroxyphosphinyl)-2-oxobutyric acid + Donor-H2
27. unnamed reaction (rxn45796): H2O + NADP + Formylphosphonate <=> NADPH + 2 H+ + Foscarnet
28. unnamed reaction (rxn47568): NADPH + 2 H+ + Formylphosphonate => NADP + Hydroxymethylphosphonate

The MetaCyc pathway above is phosalacine biosynthesis.
Classes: Antibiotic Biosynthesis; Secondary Metabolite Biosynthesis